Organism: Streptococcus thermophilus CNRZ1066
Source: RegPrecise 3
Regulator type: Transcription factor
Regulation mode: activator
Size: 4 genes in 2 operons
Method: comparative genomics reconstruction; positions are relative to the first gene's start codon

Regulated operons:
Operon metE-metF
  Site: GATATAGTTTAAAACTATATA at -60 (score 4.6)
  metE (str0785): 5-methyltetrahydropteroyltriglutamate--homocysteine methyltransferase (EC 2.1.1.14)
  metF (str0786): 5,10-methylenetetrahydrofolate reductase (EC 1.5.1.20)
Operon metB-metC
  Site: GTTATAGTAATAAACTATATC at -132 (score 5.4)
  metB (str0352): Cystathionine gamma-synthase (EC 2.5.1.48)
  metC (str0353): L-cysteine desulfhydrase

Regulon: HomR regulon
Biological process: Methionine metabolism; Cysteine metabolism
Effector: O-acetyl-L-serine
Regulator family: LysR
Regulator locus tag: str0452
Regulog: HomR - Streptococcaceae
